Reaction catalysed:
- thiosulfate + hydrogen cyanide = thiocyanate + sulfite + 2 H(+)
Rhea reactions: thiosulfate + hydrogen cyanide = thiocyanate + sulfite + 2 H(+) (RHEA:16881)

Swiss-Prot proteins (149 in 134 organisms):
- Actinobacillus pleuropneumoniae (Haemophilus pleuropneumoniae): glpE (Q6T893)
- Actinobacillus pleuropneumoniae serotype 3 (strain JL03): glpE (B0BRY5)
- Actinobacillus pleuropneumoniae serotype 5b (strain L20): glpE (A3MYF1)
- Actinobacillus pleuropneumoniae serotype 7 (strain AP76): glpE (B3GZR9)
- Actinobacillus succinogenes (strain ATCC 55618 / DSM 22257 / CCUG 43843 / 130Z): glpE (A6VKH3)
- Aeromonas hydrophila subsp. hydrophila (strain ATCC 7966 / DSM 30187 / BCRC 13018 / CCUG 14551 / JCM 1027 / KCTC 2358 / NCIMB 9240 / NCTC 8049): glpE (A0KEH8)
- Aliivibrio fischeri (strain ATCC 700601 / ES114) (Vibrio fischeri): glpE (Q5E203)
- Aliivibrio fischeri (strain MJ11) (Vibrio fischeri): glpE (B5FCB8)
- Aliivibrio salmonicida (strain LFI1238) (Vibrio salmonicida (strain LFI1238)): glpE (B6ENU6)
- Arabidopsis thaliana (Mouse-ear cress): STR16 (Q39129), STR18 (Q9FKW8), STR1 (O64530), STR2 (Q24JL3)
- Azotobacter vinelandii: rhdA (P52197)
- Bos taurus (Bovine): TST (P00586)
- Caenorhabditis elegans: mpst-4 (P91247), mpst-1 (O17730)
- Citrobacter koseri (strain ATCC BAA-895 / CDC 4225-83 / SGSC4696): glpE (A8AQX5)
- Corynebacterium glutamicum (strain ATCC 13032 / DSM 20300 / JCM 1318 / BCRC 11384 / CCUG 27702 / LMG 3730 / NBRC 12168 / NCIMB 10025 / NRRL B-2784 / 534): thtR (P71121)
- Coxiella burnetii (strain CbuG_Q212) (Coxiella burnetii (strain Q212)): glpE (B6J185)
- Coxiella burnetii (strain CbuK_Q154) (Coxiella burnetii (strain Q154)): glpE (B6J836)
- Coxiella burnetii (strain RSA 331 / Henzerling II): glpE (A9NC75)
- Coxiella burnetii (strain RSA 493 / Nine Mile phase I): glpE (Q83DV5)
- Cricetulus griseus (Chinese hamster) (Cricetulus barabensis griseus): TST (P46635)
- Deinococcus radiodurans (strain ATCC 13939 / DSM 20539 / JCM 16871 / CCUG 27074 / LMG 4051 / NBRC 15346 / NCIMB 9279 / VKM B-1422 / R1): DR_0217 (Q9RXT9)
- Ectopseudomonas mendocina (strain ymp) (Pseudomonas mendocina): glpE (A4XZJ7)
- Edwardsiella ictaluri (strain 93-146): glpE (C5B970)
- Enterobacter sp. (strain 638): glpE (A4WFK9)
- Erwinia tasmaniensis (strain DSM 17950 / CFBP 7177 / CIP 109463 / NCPPB 4357 / Et1/99): glpE (B2VJU2)
- Escherichia coli (strain 55989 / EAEC): glpE (B7L4V4)
- Escherichia coli (strain ATCC 8739 / DSM 1576 / NBRC 3972 / NCIMB 8545 / WDCM 00012 / Crooks): glpE (B1IP41)
- Escherichia coli (strain K12 / DH10B): glpE (B1X770)
- Escherichia coli (strain K12 / MC4100 / BW2952): glpE (C4ZVX6)
- Escherichia coli (strain K12): glpE (P0A6V5), pspE (P23857), ygaP (P55734), ynjE (P78067)
- Escherichia coli (strain SE11): glpE (B6I2Y8)
- Escherichia coli (strain SMS-3-5 / SECEC): glpE (B1LI85)
- Escherichia coli O127:H6 (strain E2348/69 / EPEC): glpE (B7UKC9)
- Escherichia coli O139:H28 (strain E24377A / ETEC): glpE (A7ZSV5)
- Escherichia coli O157:H7: glpE (Q8X6Z5)
- Escherichia coli O157:H7 (strain EC4115 / EHEC): glpE (B5YUH7)
- Escherichia coli O17:K52:H18 (strain UMN026 / ExPEC): glpE (B7NE29)
- Escherichia coli O1:K1 / APEC: glpE (A1AGU8)
- Escherichia coli O45:K1 (strain S88 / ExPEC): glpE (B7MDQ1)
- Escherichia coli O6:H1 (strain CFT073 / ATCC 700928 / UPEC): glpE (P0A6V6)
- Escherichia coli O6:K15:H31 (strain 536 / UPEC): glpE (Q0TC43)
- Escherichia coli O7:K1 (strain IAI39 / ExPEC): glpE (B7NMI9)
- Escherichia coli O8 (strain IAI1): glpE (B7M2I5)
- Escherichia coli O81 (strain ED1a): glpE (B7N157)
- Escherichia coli O9:H4 (strain HS): glpE (A8A5N3)
- Escherichia fergusonii (strain ATCC 35469 / DSM 13698 / CCUG 18766 / IAM 14443 / JCM 21226 / LMG 7866 / NBRC 102419 / NCTC 12128 / CDC 0568-73): glpE (B7LSC7)
- Gallus gallus (Chicken): TST (P25324)
- Glaesserella parasuis serovar 5 (strain SH0165) (Haemophilus parasuis): glpE (B8F6J5)
- Haemophilus ducreyi (strain 35000HP / ATCC 700724): glpE (Q7VNZ0)
- Haemophilus influenzae (strain 86-028NP): glpE (Q4QMN7)
- Haemophilus influenzae (strain ATCC 51907 / DSM 11121 / KW20 / Rd): glpE (P44819)
- Haemophilus influenzae (strain PittEE): glpE (A5UE38)
- Haemophilus influenzae (strain PittGG): glpE (A5UHG8)
- Haloferax volcanii (strain ATCC 29605 / DSM 3757 / JCM 8879 / NBRC 14742 / NCIMB 2012 / VKM B-1768 / DS2) (Halobacterium volcanii): tssA (D4GYM0)
- Homo sapiens (Human): TST (Q16762)
- Klebsiella pneumoniae subsp. pneumoniae (strain ATCC 700721 / MGH 78578): glpE (A6TF44)
- Klebsiella variicola (strain 342) (Klebsiella pneumoniae): glpE (B5XTR4)
- Mannheimia succiniciproducens (strain KCTC 0769BP / MBEL55E): glpE (Q65QH0)
- Methanothermobacter thermautotrophicus (strain ATCC 29096 / DSM 1053 / JCM 10044 / NBRC 100330 / Delta H) (Methanobacterium thermoautotrophicum): MTH_622 (O26719)
- Mus musculus (Mouse): Tst (P52196)
- Mycobacterium bovis (strain ATCC BAA-935 / AF2122/97): sseA (Q7TWT6), cysA1 (P59989), cysA2 (Q7TX80)
- Mycobacterium leprae (strain TN): sseA (P46700), cysA (Q50036)
- Mycobacterium tuberculosis (strain ATCC 25618 / H37Rv): sseA (P9WHF7), sseB (P9WHF5), cysA1 (P9WHF9)
- Mycobacterium tuberculosis (strain CDC 1551 / Oshkosh): sseA (P9WHF6), sseB (P9WHF4), cysA1 (P9WHF8)
- Mycolicibacterium smegmatis (strain ATCC 700084 / mc(2)155) (Mycobacterium smegmatis): MSMEG_5789 (A0R4C9)
- Pasteurella multocida (strain Pm70): glpE (Q9CL12)
- Pectobacterium atrosepticum (strain SCRI 1043 / ATCC BAA-672) (Erwinia carotovora subsp. atroseptica): glpE (Q6CZL2)
- Pectobacterium carotovorum subsp. carotovorum (strain PC1): glpE (C6DH73)
- Photobacterium profundum (strain SS9): glpE (Q6LVT0)
- Photorhabdus laumondii subsp. laumondii (strain DSM 15139 / CIP 105565 / TT01) (Photorhabdus luminescens subsp. laumondii): glpE (Q7N9W3)
- Proteus mirabilis (strain HI4320): glpE (B4EZM9)
- Pseudoalteromonas atlantica (strain T6c / ATCC BAA-1087): glpE (Q15ZU3)
- Pseudoalteromonas translucida (strain TAC 125): glpE (Q3IHW1)
- Pseudomonas aeruginosa (strain ATCC 15692 / DSM 22644 / CIP 104116 / JCM 14847 / LMG 12228 / 1C / PRS 101 / PAO1): glpE (Q9I5U8), rhdA (Q9HUK9)
- Pseudomonas aeruginosa (strain LESB58): glpE (B7V4H5)
- Pseudomonas aeruginosa (strain UCBPP-PA14): glpE (Q02TH4)
- Pseudomonas entomophila (strain DSM 28517 / CCUG 61470 / CECT 7985 / L48): glpE (Q1IG23)
- Pseudomonas fluorescens (strain ATCC BAA-477 / NRRL B-23932 / Pf-5): glpE (Q4K4X2)
- Pseudomonas fluorescens (strain Pf0-1): glpE (Q3K5S9)
- Pseudomonas fluorescens (strain SBW25): glpE (C3K330)
- Pseudomonas paraeruginosa (strain DSM 24068 / PA7) (Pseudomonas aeruginosa (strain PA7)): glpE (A6UZ93)
- Pseudomonas putida (strain ATCC 47054 / DSM 6125 / CFBP 8728 / NCIMB 11950 / KT2440): glpE (Q88QT9)
- Pseudomonas putida (strain ATCC 700007 / DSM 6899 / JCM 31910 / BCRC 17059 / LMG 24140 / F1): glpE (A5VXJ2)
- Pseudomonas putida (strain GB-1): glpE (B0KJ90)
- Pseudomonas putida (strain W619): glpE (B1JE10)
- Pseudomonas savastanoi pv. phaseolicola (strain 1448A / Race 6) (Pseudomonas syringae pv. phaseolicola (strain 1448A / Race 6)): glpE (Q48NU0)
- Pseudomonas syringae pv. syringae (strain B728a): glpE (Q4ZMG2)
- Pseudomonas syringae pv. tomato (strain ATCC BAA-871 / DC3000): glpE (Q88A49)
- Rattus norvegicus (Rat): Tst (P24329)
- Saccharomyces cerevisiae (strain ATCC 204508 / S288c) (Baker's yeast): RDL2 (Q08742)
- Saccharopolyspora erythraea (Streptomyces erythraeus): cysA (P16385)
- Salmonella agona (strain SL483): glpE (B5F8P1)
- Salmonella arizonae (strain ATCC BAA-731 / CDC346-86 / RSK2980): glpE (A9MMA6)
- Salmonella choleraesuis (strain SC-B67): glpE (Q57IV0)
- Salmonella dublin (strain CT_02021853): glpE (B5FKE4)
- Salmonella enteritidis PT4 (strain P125109): glpE (B5R384)
- Salmonella heidelberg (strain SL476): glpE (B4TKV1)
- Salmonella newport (strain SL254): glpE (B4SVM2)
- Salmonella paratyphi A (strain AKU_12601): glpE (B5BHH6)
- Salmonella paratyphi A (strain ATCC 9150 / SARB42): glpE (Q5PLZ7)
- Salmonella paratyphi B (strain ATCC BAA-1250 / SPB7): glpE (A9MTU1)
- Salmonella schwarzengrund (strain CVM19633): glpE (B4TY78)
- Salmonella typhi: glpE (P64252)
- Salmonella typhimurium (strain LT2 / SGSC1412 / ATCC 700720): glpE (P64251)
- Schizosaccharomyces pombe (strain 972 / ATCC 24843) (Fission yeast): SPAC4H3.07c (Q10215)
- Serratia proteamaculans (strain 568): glpE (A8GKU1)
- Shewanella oneidensis (strain ATCC 700550 / JCM 31522 / CIP 106686 / LMG 19005 / NCIMB 14063 / MR-1): glpE (Q8E8J2)
- Shigella boydii serotype 18 (strain CDC 3083-94 / BS512): glpE (B2U3N3)
- Shigella boydii serotype 4 (strain Sb227): glpE (Q31VK8)
- Shigella dysenteriae serotype 1 (strain Sd197): glpE (Q32AN7)
- Shigella flexneri: glpE (P0A6V7)
- Shigella flexneri serotype 5b (strain 8401): glpE (Q0SZP1)
- Shigella sonnei (strain Ss046): glpE (Q3YWA3)
- Sodalis glossinidius (strain morsitans): glpE (Q2NQH2)
- Stutzerimonas stutzeri (strain A1501) (Pseudomonas stutzeri): glpE (A4VHH7)
- Synechococcus elongatus (strain ATCC 33912 / PCC 7942 / FACHB-805) (Anacystis nidulans R2): rhdA (P27477)
- Tolumonas auensis (strain DSM 9187 / NBRC 110442 / TA 4): glpE (C4L7X3)
- Vibrio atlanticus (strain LGP32) (Vibrio splendidus (strain Mel32)): glpE (B7VMA4)
- Vibrio campbellii (strain ATCC BAA-1116): glpE (A7MXX7)
- Vibrio cholerae serotype O1 (strain ATCC 39315 / El Tor Inaba N16961): glpE (Q9KVP1)
- Vibrio cholerae serotype O1 (strain ATCC 39541 / Classical Ogawa 395 / O395): glpE (A5F4G9)
- Vibrio cholerae serotype O1 (strain M66-2): glpE (C3LPU2)
- Vibrio parahaemolyticus serotype O3:K6 (strain RIMD 2210633): glpE (Q87KM5)
- Vibrio vulnificus (strain CMCP6): glpE (Q8DD53)
- Vibrio vulnificus (strain YJ016): glpE (Q7MQ91)
- Yersinia pestis: glpE (Q8ZJI3)
- Yersinia pestis (strain Pestoides F): glpE (A4TGR3)
- Yersinia pestis bv. Antiqua (strain Angola): glpE (A9R4D5)
- Yersinia pestis bv. Antiqua (strain Antiqua): glpE (Q1C2L3)
- Yersinia pestis bv. Antiqua (strain Nepal516): glpE (Q1CCK7)
- Yersinia pseudotuberculosis serotype I (strain IP32953): glpE (Q664J2)
- Yersinia pseudotuberculosis serotype IB (strain PB1/+): glpE (B2K5W3)
- Yersinia pseudotuberculosis serotype O:1b (strain IP 31758): glpE (A7FNW5)
- Yersinia pseudotuberculosis serotype O:3 (strain YPIII): glpE (B1JHY9)

This is EC 2.8.1.1, thiosulfate sulfurtransferase.
Other names: rhodanese; thiosulfate cyanide transsulfurase; thiosulfate thiotransferase
Class: Transferases (EC 2.-.-.-) > Transferring sulfur-containing groups (EC 2.8.-.-) > Sulfurtransferases (EC 2.8.1.-)
Comments:
- A few other sulfur compounds can act as donors.
